Recent Advances in Herbal-Derived Products with Skin Anti-Aging Properties and Cosmetic Applications
Recent Advances in Herbal-Derived Products with Skin Anti-Aging Properties and Cosmetic Applications. Erika F. Costa, et al. Molecules. 2022 Nov;27(21):7518. PMC9658815, F6

Mitogen-activated protein kinase signaling pathway modulating mediators of the skin aging process. AP-1, activator protein 1; Nrf2, nuclear factor (erythroid-derived 2)-like 2; NF-κB, Nuclear factor-kappa B; MMP, metalloproteinases; NQO11, NADPH-quinone oxidoreductase 1; HO-1, heme oxygenase-1. The illustration was drawn using Biorender software.

Candidate Homo sapiens genes, from OCR of the figure and alias matching: MMP1, NQO1, TNF
